purine nucleoside phosphorylase
Class: enzyme
Family: Nucleoside synthesis and metabolism; Purine-nucleoside phosphorylase
Genes: human PNP; mouse Pnp; rat Pnp

Ligands:
forodesine (inhibitor, inhibition; pKi 10.1; human; PMID 9628722)